strobilurin A biosynthetic gene cluster from Strobilurus tenacellus (MIBiG BGC0002065)

Organism: Strobilurus tenacellus (NCBI taxon 41251)
Biosynthetic class: PKS
Locus: KY070339.1, positions 1-68361. Evidence linking the locus to the compound: Heterologous expression
Annotation: completeness unknown, quality questionable, entry retired (Duplicate of BGC0001909).

Compounds
strobilurin A: SMILES C/C(=C/C=C/C1=CC=CC=C1)/C(=C\OC)/C(=O)OC; database ids npatlas:NPA021114

References: PMID 30258052

See also: BGC0001909